dTDP-3-amino-3,6-dideoxy-alpha-D-galactopyranose (cpd21186) in ModelSEED biochemistry

formula C16H26N3O14P2, charge -1, mass 547.0; SMILES Cc1cn([C@H]2C[C@H](O)[C@@H](COP(=O)([O-])OP(=O)([O-])O[C@H]3O[C@H](C)[C@H](O)[C@H]([NH3+])[C@H]3O)O2)c(=O)[nH]c1=O; InChIKey KVYJLJOGNUNRJK-FQLHZTMTSA-M

Synonyms: thymidine 5'-{3-[3-azaniumyl-3,6-dideoxy-alpha-D-galactopyranosyl] diphosphate}

KEGG C19947; MetaCyc CPD-13783; ChEBI 63305

Consumed in:
- 2 S-Adenosyl-L-methionine + dTDP-3-amino-3,6-dideoxy-alpha-D-galactopyranose <=> 2 S-Adenosyl-homocysteine + 2 H+ + dTDP-3-dimethylamino-3,6-dideoxy-alpha-D-galactopyranose (rxn16662, EC 2.1.1.236)
- 2-Oxoglutarate + dTDP-3-amino-3,6-dideoxy-alpha-D-galactopyranose <=> L-Glutamate + dTDP-3-dehydro-6-deoxy-alpha-D-galactopyranose (rxn16665, EC 2.6.1.90)
- Acetyl-CoA + dTDP-3-amino-3,6-dideoxy-alpha-D-galactopyranose <=> CoA + H+ + dTDP-3-acetamido-3,6-dideoxy-alpha-D-galactopyranose (rxn16713, EC 2.3.1.197)
- dTDP-3-amino-3,6-dideoxy-alpha-D-galactopyranose + FORMYL-THF-GLU-N <=> H+ + THF-GLU-N + dTDP-3-deoxy-3-formamido-alpha-D-fucose (rxn57090)